ZDB-PUB-180523-6
Organism: Danio rerio
Type: Gene Ontology causal activity model

Activities:
1. activity of gbx2 [mutant phenotype: PMID  29787751]
   is causally upstream of or within iridophore differentiation [mutant phenotype: PMID 29787751]

Gene products: gbx2